SynGO synapse annotation of Pja2
Organism: Rattus norvegicus
Type: Gene Ontology causal activity model
Rationale: Figure 7: "Subcellular localization of Neurodap1 (PJA2) protein by immunoelectron microscopy. Neurodap1-immunoreactivity exists at the postsynaptic density regions of axosomatic synapses (arrows in A and B). Axospinous synapses are negative for Neurodap1 (arrowhead). Punctate Neurodaplimmunoreactivity is present on the cytoplasmic face of ER of neurons (A, C). The immunoreactivity is also seen around the vesicles and sacs of the trans-side of Golgi apparatus (D).". Experimental description: M&M: "Adult male Sprague Dawley rats (6-8 week old) were used." Result section: "The purified antibody against the GST-Neurodapl fusion protein, thus obtained, reacted specifically with the bacterial recombinant GST-Neurodapl protein (Fig. 5D). The specificity of the antibody against Neurodapl was confirmed."

Annotated activities:
1. activity of Pja2 [PMID 7623148]
   occurs in: postsynaptic density (part of glutamatergic synapse (part of cerebral cortex)) [PMID 7623148]

Gene products: Pja2